Possible Homo sapiens genes, matched automatically to the figure's text: ARG1, ISYNA1, PLCG1, SUMO1, TINAGL1, TBCE, BACE2, NUDT11

Caption: Myo-inositol (referred to as inositol) can be either imported from the environment via inositol transporters (ITRs) or synthesized intracellularly by converting glucose to inositol. Intracellular inositol is a precursor for producing inositol polyphosphates through PI kinase-mediated phosphorylation. Inositol in C. neoformans can also be converted by inositol oxygenase (MIO) to glucuronic acid, which can be utilized as an energy source via a catabolic pathway. Kcs1 is the inositol hexakisphosphate (IP6) kinase, which, in S. cerevisiae, also activates transcription of inositol 3-phosphate synthase gene INO1.
Paper: Role of the inositol pyrophosphate multikinase Kcs1 in Cryptococcus inositol metabolism. Guojian Liao, et al. Fungal Genet Biol. ;113:42-51. PMC5860976, F1
Pathway figure: Role of the inositol pyrophosphate multikinase Kcs1 in Cryptococcus inositol metabolism
